EC 1.14.14.53: (R)-limonene 6-monooxygenase (BRENDA)
Reaction: (R)-limonene + [reduced NADPH-hemoprotein reductase] + O2 = (+)-trans-carveol + [oxidized NADPH-hemoprotein reductase] + H2O
Class: Oxidoreductases > Acting on paired donors, with incorporation or reduction of molecular oxygen > With reduced flavin or flavoprotein as one donor, and incorporation of one atom of oxygen into the other donor
Synonyms: (+)-limonene 6-monooxygenase, (+)-limonene,NADPH:oxygen oxidoreductase (6-hydroxylating), (+)-limonene-6-hydroxylase, (R)-limonene,NADPH:oxygen oxidoreductase (6-hydroxylating)
KEGG pathways: Biosynthesis of secondary metabolites; Limonene and pinene degradation; Monoterpenoid biosynthesis
MetaCyc pathways: (4S)-carvone biosynthesis

Bouwmeester, H.J.; Gershenzon, J.; Konings, M.C.J.M.; Croteau, R. Biosynthesis of the monoterpenes limonene and carvone in the fruit of caraway. I. Demonstration of enzyme activities and their changes with development (1998), Plant Physiol., 117, 901-912.
Organisms: Carum carvi
Protein: var Karzo, annual caraway, var Beija, biennial caraway
Natural substrates and products: (+)-limonene + NADPH + H+ + O2 -> (+)-trans-carveol + NADP+ + H2O (intermediate in biosynthesis of (+)-carvone)
Substrates and products: (+)-limonene + NADPH + H+ + O2 -> (+)-trans-carveol + NADP+ + H2O (high regio- and stereospecificity, requiring NADPH; product: 97% of total product, 2.5% (-)-trans-carveol, 0.5% (-)-cis-carveol); (-)-limonene + NADPH + H+ + O2 -> (-)-cis-carveol + NADP+ + H2O (hydroxylation at 10% the rate of (+)-limonene)
Cofactors: NADP+
Source tissue: fruit
Temperature optimum: 30 °C (assay at)

Bouwmeester, H.J.; Konings, M.C.J.M.; Gershenzon, J.; Karp, F.; Croteau, R. Cytochrome P-450 dependent (+)-limonene-6-hydroxylation in fruits of caraway (Carum Carvi) (1999), Phytochemistry, 50, 243-248.
Organisms: Carum carvi
Protein: var Karzo, annual caraway, var Beija, biennial caraway
Substrates and products: (+)-limonene + NADPH + H+ + O2 -> (+)-trans-carveol + NADP+ + H2O (high regio- and stereospecificity, requiring NADPH; product: 97% of total product, 2.5% (-)-trans-carveol, 0.5% (-)-cis-carveol)
Cofactors: cytochrome P-450; NADP+ (no activity with NAD+)
Inhibitors (-): clotrimazole (less than 0.001 mM, 50% inhibition); cytochrome c (less than 0.01 mM, 50% inhibition); metapyrone (1.5 mM, 50% inhibition); miconazole (0.048 mM, 50% inhibition)
KM: 0.0114 mM for (+)-limonene (annual caraway); 0.0149 mM for (+)-limonene (biannual caraway)
Localisation: microsome
Source tissue: fruit
pH optimum: 7.2-7.4
pH range: 6.3-8.4
Stability: polyvinylpyrrolidone, NaHsO3, sodium diethyldithiocarbamate, leupeptin, EGTA, catalase, and glutathione stabilize microsomal extract
Storage: -80 C, microsomal preparation, 1 year, no loss of activity